MM-589
Mus musculus, Comparative Toxicogenomics Database, MeSH C000621807

MM-589 results in increased expression of mRNA:
- Actn2, Myh6, Tnnt2 (PMID 31023824)

MM-589 results in decreased expression of mRNA:
- Col1a1, Col1a2 (PMID 31023824)

Interactions in context:
- [IGF1 protein co-treated with MM-589 co-treated with A-83-01 co-treated with PTC-209] results in increased expression of ACTA1 mRNA (PMID 31023824)
- [IGF1 protein co-treated with MM-589 co-treated with A-83-01 co-treated with PTC-209] results in increased expression of ACTN2 mRNA (PMID 31023824)
- [IGF1 protein co-treated with MM-589 co-treated with A-83-01 co-treated with PTC-209] results in increased expression of ACTN2 protein (PMID 31023824)
- [IGF1 protein co-treated with MM-589 co-treated with A-83-01] results in increased expression of ACTN2 mRNA (PMID 31023824)
- [IGF1 protein co-treated with MM-589 co-treated with PTC-209] results in increased expression of ACTN2 mRNA (PMID 31023824)
- [PTC-209 co-treated with A-83-01 co-treated with MM-589] results in increased expression of ACTN2 mRNA (PMID 31023824)
- [IGF1 protein co-treated with MM-589 co-treated with A-83-01 co-treated with PTC-209] results in decreased expression of ADGRE1 mRNA (PMID 31023824)
- [IGF1 protein co-treated with MM-589 co-treated with A-83-01 co-treated with PTC-209] results in decreased expression of ALOX5AP mRNA (PMID 31023824)
- [IGF1 protein co-treated with MM-589 co-treated with A-83-01 co-treated with PTC-209] results in decreased expression of APBB2 mRNA (PMID 31023824)
- [IGF1 protein co-treated with MM-589 co-treated with A-83-01 co-treated with PTC-209] results in decreased expression of APLP1 mRNA (PMID 31023824)
- [IGF1 protein co-treated with MM-589 co-treated with A-83-01 co-treated with PTC-209] results in decreased expression of APOBEC1 mRNA (PMID 31023824)
- [IGF1 protein co-treated with MM-589 co-treated with A-83-01 co-treated with PTC-209] results in increased expression of ATF3 mRNA (PMID 31023824)
- [IGF1 protein co-treated with MM-589 co-treated with A-83-01 co-treated with PTC-209] results in decreased expression of BMP4 mRNA (PMID 31023824)
- [IGF1 protein co-treated with MM-589 co-treated with A-83-01 co-treated with PTC-209] results in decreased expression of C1QA mRNA (PMID 31023824)
- [IGF1 protein co-treated with MM-589 co-treated with A-83-01 co-treated with PTC-209] results in decreased expression of C1QB mRNA (PMID 31023824)
- [IGF1 protein co-treated with MM-589 co-treated with A-83-01 co-treated with PTC-209] results in decreased expression of C1QC mRNA (PMID 31023824)
- [IGF1 protein co-treated with MM-589 co-treated with A-83-01 co-treated with PTC-209] results in decreased expression of C5AR1 mRNA (PMID 31023824)
- [IGF1 protein co-treated with MM-589 co-treated with A-83-01 co-treated with PTC-209] results in increased expression of CACNA1A mRNA (PMID 31023824)
- [IGF1 protein co-treated with MM-589 co-treated with A-83-01 co-treated with PTC-209] results in increased expression of CAP2 mRNA (PMID 31023824)
- [IGF1 protein co-treated with MM-589 co-treated with A-83-01 co-treated with PTC-209] results in increased expression of CASQ2 mRNA (PMID 31023824)
- [IGF1 protein co-treated with MM-589 co-treated with A-83-01 co-treated with PTC-209] results in decreased expression of CCDC80 mRNA (PMID 31023824)
- [IGF1 protein co-treated with MM-589 co-treated with A-83-01 co-treated with PTC-209] results in decreased expression of CCL17 mRNA (PMID 31023824)
- [IGF1 protein co-treated with MM-589 co-treated with A-83-01 co-treated with PTC-209] results in decreased expression of CCL2 mRNA (PMID 31023824)
- [IGF1 protein co-treated with MM-589 co-treated with A-83-01 co-treated with PTC-209] results in decreased expression of CCL3 mRNA (PMID 31023824)
- [IGF1 protein co-treated with MM-589 co-treated with A-83-01 co-treated with PTC-209] results in decreased expression of CCL6 mRNA (PMID 31023824)
- [IGF1 protein co-treated with MM-589 co-treated with A-83-01 co-treated with PTC-209] results in decreased expression of CCL9 mRNA (PMID 31023824)
- [IGF1 protein co-treated with MM-589 co-treated with A-83-01 co-treated with PTC-209] results in decreased expression of CCN2 mRNA (PMID 31023824)
- [IGF1 protein co-treated with MM-589 co-treated with A-83-01 co-treated with PTC-209] results in decreased expression of CCR1 mRNA (PMID 31023824)
- [IGF1 protein co-treated with MM-589 co-treated with A-83-01 co-treated with PTC-209] results in decreased expression of CCR5 mRNA (PMID 31023824)
- [IGF1 protein co-treated with MM-589 co-treated with A-83-01 co-treated with PTC-209] results in decreased expression of CD200 mRNA (PMID 31023824)
- [IGF1 protein co-treated with MM-589 co-treated with A-83-01 co-treated with PTC-209] results in increased expression of CGNL1 mRNA (PMID 31023824)
- [IGF1 protein co-treated with MM-589 co-treated with A-83-01 co-treated with PTC-209] results in decreased expression of CLEC4N mRNA (PMID 31023824)
- [IGF1 protein co-treated with MM-589 co-treated with A-83-01 co-treated with PTC-209] results in increased expression of CLIC5 mRNA (PMID 31023824)
- [IGF1 protein co-treated with MM-589 co-treated with A-83-01 co-treated with PTC-209] results in increased expression of COBL mRNA (PMID 31023824)
- [IGF1 protein co-treated with MM-589 co-treated with A-83-01 co-treated with PTC-209] results in decreased expression of COL10A1 mRNA (PMID 31023824)
- [IGF1 protein co-treated with MM-589 co-treated with A-83-01 co-treated with PTC-209] results in decreased expression of COL11A1 mRNA (PMID 31023824)
- [IGF1 protein co-treated with MM-589 co-treated with A-83-01 co-treated with PTC-209] results in decreased expression of COL15A1 mRNA (PMID 31023824)
- [IGF1 protein co-treated with MM-589 co-treated with A-83-01 co-treated with PTC-209] results in decreased expression of COL16A1 mRNA (PMID 31023824)
- [IGF1 protein co-treated with MM-589 co-treated with A-83-01 co-treated with PTC-209] results in decreased expression of COL1A1 mRNA (PMID 31023824)
- [IGF1 protein co-treated with MM-589 co-treated with A-83-01] results in decreased expression of COL1A1 mRNA (PMID 31023824)
- [IGF1 protein co-treated with MM-589 co-treated with PTC-209] results in decreased expression of COL1A1 mRNA (PMID 31023824)
- [PTC-209 co-treated with A-83-01 co-treated with MM-589] results in decreased expression of COL1A1 mRNA (PMID 31023824)
- [IGF1 protein co-treated with MM-589 co-treated with A-83-01 co-treated with PTC-209] results in decreased expression of COL1A2 mRNA (PMID 31023824)
- [IGF1 protein co-treated with MM-589 co-treated with A-83-01] results in decreased expression of COL1A2 mRNA (PMID 31023824)
- [IGF1 protein co-treated with MM-589 co-treated with PTC-209] results in decreased expression of COL1A2 mRNA (PMID 31023824)
- [PTC-209 co-treated with A-83-01 co-treated with MM-589] results in decreased expression of COL1A2 mRNA (PMID 31023824)
- [IGF1 protein co-treated with MM-589 co-treated with A-83-01 co-treated with PTC-209] results in decreased expression of COL2A1 mRNA (PMID 31023824)
- [IGF1 protein co-treated with MM-589 co-treated with A-83-01 co-treated with PTC-209] results in decreased expression of COL3A1 mRNA (PMID 31023824)
- [IGF1 protein co-treated with MM-589 co-treated with A-83-01 co-treated with PTC-209] results in decreased expression of COL5A1 mRNA (PMID 31023824)
- [IGF1 protein co-treated with MM-589 co-treated with A-83-01 co-treated with PTC-209] results in decreased expression of COL5A2 mRNA (PMID 31023824)
- [IGF1 protein co-treated with MM-589 co-treated with A-83-01 co-treated with PTC-209] results in decreased expression of COL6A1 mRNA (PMID 31023824)
- [IGF1 protein co-treated with MM-589 co-treated with A-83-01 co-treated with PTC-209] results in decreased expression of COMP mRNA (PMID 31023824)
- [IGF1 protein co-treated with MM-589 co-treated with A-83-01 co-treated with PTC-209] results in decreased expression of CORO1A mRNA (PMID 31023824)
- [IGF1 protein co-treated with MM-589 co-treated with A-83-01 co-treated with PTC-209] results in increased expression of CRYAB mRNA (PMID 31023824)
- [IGF1 protein co-treated with MM-589 co-treated with A-83-01 co-treated with PTC-209] results in decreased expression of CTLA2A mRNA (PMID 31023824)
- [IGF1 protein co-treated with MM-589 co-treated with A-83-01 co-treated with PTC-209] results in decreased expression of CTSS mRNA (PMID 31023824)
- [IGF1 protein co-treated with MM-589 co-treated with A-83-01 co-treated with PTC-209] results in decreased expression of ELN mRNA (PMID 31023824)
- [IGF1 protein co-treated with MM-589 co-treated with A-83-01 co-treated with PTC-209] results in decreased expression of FBLN1 mRNA (PMID 31023824)
- [IGF1 protein co-treated with MM-589 co-treated with A-83-01 co-treated with PTC-209] results in decreased expression of FBLN2 mRNA (PMID 31023824)
- [IGF1 protein co-treated with MM-589 co-treated with A-83-01 co-treated with PTC-209] results in decreased expression of FBLN5 mRNA (PMID 31023824)
- [IGF1 protein co-treated with MM-589 co-treated with A-83-01 co-treated with PTC-209] results in decreased expression of FCER1G mRNA (PMID 31023824)
- [IGF1 protein co-treated with MM-589 co-treated with A-83-01 co-treated with PTC-209] results in decreased expression of FCGR3 mRNA (PMID 31023824)
- [IGF1 protein co-treated with MM-589 co-treated with A-83-01 co-treated with PTC-209] results in increased expression of FGF23 mRNA (PMID 31023824)
- [IGF1 protein co-treated with MM-589 co-treated with A-83-01 co-treated with PTC-209] results in increased expression of FHOD3 mRNA (PMID 31023824)
- [IGF1 protein co-treated with MM-589 co-treated with A-83-01 co-treated with PTC-209] results in decreased expression of GPI1 mRNA (PMID 31023824)
- [IGF1 protein co-treated with MM-589 co-treated with A-83-01 co-treated with PTC-209] results in increased expression of HOPX mRNA (PMID 31023824)
- [IGF1 protein co-treated with MM-589 co-treated with A-83-01 co-treated with PTC-209] results in decreased expression of IGF1 mRNA (PMID 31023824, 31023824)
- [IGF1 protein co-treated with MM-589 co-treated with A-83-01 co-treated with PTC-209] results in decreased expression of IGFBP2 mRNA (PMID 31023824)
- [IGF1 protein co-treated with MM-589 co-treated with A-83-01 co-treated with PTC-209] results in decreased expression of IL1RN mRNA (PMID 31023824)
- [IGF1 protein co-treated with MM-589 co-treated with A-83-01 co-treated with PTC-209] results in decreased expression of IL4RA mRNA (PMID 31023824)
- [IGF1 protein co-treated with MM-589 co-treated with A-83-01 co-treated with PTC-209] results in decreased expression of IL6 mRNA (PMID 31023824)
- [IGF1 protein co-treated with MM-589 co-treated with A-83-01 co-treated with PTC-209] results in decreased expression of LCP1 mRNA (PMID 31023824)
- [IGF1 protein co-treated with MM-589 co-treated with A-83-01 co-treated with PTC-209] results in decreased expression of LOXL2 mRNA (PMID 31023824)
- [IGF1 protein co-treated with MM-589 co-treated with A-83-01 co-treated with PTC-209] results in decreased expression of LOXL3 mRNA (PMID 31023824)
- [IGF1 protein co-treated with MM-589 co-treated with A-83-01 co-treated with PTC-209] results in decreased expression of LOX mRNA (PMID 31023824)
- [IGF1 protein co-treated with MM-589 co-treated with A-83-01 co-treated with PTC-209] results in decreased expression of LTBP1 mRNA (PMID 31023824)
- [IGF1 protein co-treated with MM-589 co-treated with A-83-01 co-treated with PTC-209] results in decreased expression of MFAP2 mRNA (PMID 31023824)
- [IGF1 protein co-treated with MM-589 co-treated with A-83-01 co-treated with PTC-209] results in decreased expression of MFAP4 mRNA (PMID 31023824)
- [IGF1 protein co-treated with MM-589 co-treated with A-83-01 co-treated with PTC-209] results in decreased expression of MMP16 mRNA (PMID 31023824)
- [IGF1 protein co-treated with MM-589 co-treated with A-83-01 co-treated with PTC-209] results in decreased expression of MMP2 mRNA (PMID 31023824)
- [IGF1 protein co-treated with MM-589 co-treated with A-83-01 co-treated with PTC-209] results in decreased expression of MMP9 mRNA (PMID 31023824)
- [IGF1 protein co-treated with MM-589 co-treated with A-83-01 co-treated with PTC-209] results in decreased expression of MRC1 mRNA (PMID 31023824)
- [IGF1 protein co-treated with MM-589 co-treated with A-83-01 co-treated with PTC-209] results in decreased expression of NCF1 mRNA (PMID 31023824)
- [IGF1 protein co-treated with MM-589 co-treated with A-83-01 co-treated with PTC-209] results in decreased expression of OLFML2B mRNA (PMID 31023824)
- [IGF1 protein co-treated with MM-589 co-treated with A-83-01 co-treated with PTC-209] results in decreased expression of PDGFRA mRNA (PMID 31023824)
- [IGF1 protein co-treated with MM-589 co-treated with A-83-01 co-treated with PTC-209] results in decreased expression of PF4 mRNA (PMID 31023824)
- [IGF1 protein co-treated with MM-589 co-treated with A-83-01 co-treated with PTC-209] results in decreased expression of PLA2G7 mRNA (PMID 31023824)
- [IGF1 protein co-treated with MM-589 co-treated with A-83-01 co-treated with PTC-209] results in decreased expression of PLOD2 mRNA (PMID 31023824)
- [IGF1 protein co-treated with MM-589 co-treated with A-83-01 co-treated with PTC-209] results in decreased expression of POSTN mRNA (PMID 31023824)
- [IGF1 protein co-treated with MM-589 co-treated with A-83-01 co-treated with PTC-209] results in decreased expression of PTGS2 mRNA (PMID 31023824)
- [IGF1 protein co-treated with MM-589 co-treated with A-83-01 co-treated with PTC-209] results in decreased expression of RTP4 mRNA (PMID 31023824)
- [IGF1 protein co-treated with MM-589 co-treated with A-83-01 co-treated with PTC-209] results in decreased expression of SCX mRNA (PMID 31023824)
- [IGF1 protein co-treated with MM-589 co-treated with A-83-01 co-treated with PTC-209] results in decreased expression of SDC1 mRNA (PMID 31023824)
- [IGF1 protein co-treated with MM-589 co-treated with A-83-01 co-treated with PTC-209] results in decreased expression of SERPINE1 mRNA (PMID 31023824)
- [IGF1 protein co-treated with MM-589 co-treated with A-83-01 co-treated with PTC-209] results in decreased expression of SSC5D mRNA (PMID 31023824)
- [IGF1 protein co-treated with MM-589 co-treated with A-83-01 co-treated with PTC-209] results in decreased expression of SULF1 mRNA (PMID 31023824)
- [IGF1 protein co-treated with MM-589 co-treated with A-83-01 co-treated with PTC-209] results in decreased expression of TNF mRNA (PMID 31023824)
- [IGF1 protein co-treated with MM-589 co-treated with A-83-01 co-treated with PTC-209] results in decreased expression of TNFRSF11B mRNA (PMID 31023824)
- [IGF1 protein co-treated with MM-589 co-treated with A-83-01 co-treated with PTC-209] results in decreased expression of TREM2 mRNA (PMID 31023824)
- [IGF1 protein co-treated with MM-589 co-treated with A-83-01 co-treated with PTC-209] results in decreased expression of TYROBP mRNA (PMID 31023824)
- [IGF1 protein co-treated with MM-589 co-treated with A-83-01 co-treated with PTC-209] results in decreased expression of UNC93B1 mRNA (PMID 31023824)
- [IGF1 protein co-treated with MM-589 co-treated with A-83-01 co-treated with PTC-209] results in increased expression of IGFBP5 mRNA (PMID 31023824)
- [IGF1 protein co-treated with MM-589 co-treated with A-83-01 co-treated with PTC-209] results in increased expression of KCNC4 mRNA (PMID 31023824)
- [IGF1 protein co-treated with MM-589 co-treated with A-83-01 co-treated with PTC-209] results in increased expression of KCNJ5 mRNA (PMID 31023824)
- [IGF1 protein co-treated with MM-589 co-treated with A-83-01 co-treated with PTC-209] results in increased expression of MYH4 mRNA (PMID 31023824)
- [IGF1 protein co-treated with MM-589 co-treated with A-83-01 co-treated with PTC-209] results in increased expression of MYH6 mRNA (PMID 31023824)
- [IGF1 protein co-treated with MM-589 co-treated with A-83-01 co-treated with PTC-209] results in increased expression of MYH7 mRNA (PMID 31023824)
- [IGF1 protein co-treated with MM-589 co-treated with A-83-01 co-treated with PTC-209] results in increased expression of MYH8 mRNA (PMID 31023824)
- [IGF1 protein co-treated with MM-589 co-treated with A-83-01 co-treated with PTC-209] results in increased expression of MYL1 mRNA (PMID 31023824)
- [IGF1 protein co-treated with MM-589 co-treated with A-83-01 co-treated with PTC-209] results in increased expression of NPPB mRNA (PMID 31023824)
- [IGF1 protein co-treated with MM-589 co-treated with A-83-01 co-treated with PTC-209] results in increased expression of PGAM2 mRNA (PMID 31023824)
- [IGF1 protein co-treated with MM-589 co-treated with A-83-01 co-treated with PTC-209] results in increased expression of PKP2 mRNA (PMID 31023824)
- [IGF1 protein co-treated with MM-589 co-treated with A-83-01 co-treated with PTC-209] results in increased expression of RAB3B mRNA (PMID 31023824)
- [IGF1 protein co-treated with MM-589 co-treated with A-83-01 co-treated with PTC-209] results in increased expression of RND1 mRNA (PMID 31023824)
- [IGF1 protein co-treated with MM-589 co-treated with A-83-01 co-treated with PTC-209] results in increased expression of RYR2 mRNA (PMID 31023824)
- [IGF1 protein co-treated with MM-589 co-treated with A-83-01 co-treated with PTC-209] results in increased expression of SMPX mRNA (PMID 31023824)
- [IGF1 protein co-treated with MM-589 co-treated with A-83-01 co-treated with PTC-209] results in increased expression of SNTA1 mRNA (PMID 31023824)
- [IGF1 protein co-treated with MM-589 co-treated with A-83-01 co-treated with PTC-209] results in increased expression of SORT1 mRNA (PMID 31023824)
- [IGF1 protein co-treated with MM-589 co-treated with A-83-01 co-treated with PTC-209] results in increased expression of TCAP mRNA (PMID 31023824)
- [IGF1 protein co-treated with MM-589 co-treated with A-83-01 co-treated with PTC-209] results in increased expression of THY1 mRNA (PMID 31023824)
- [IGF1 protein co-treated with MM-589 co-treated with A-83-01 co-treated with PTC-209] results in increased expression of TNNC1 mRNA (PMID 31023824)
- [IGF1 protein co-treated with MM-589 co-treated with A-83-01 co-treated with PTC-209] results in increased expression of TNNI3 mRNA (PMID 31023824)
- [IGF1 protein co-treated with MM-589 co-treated with A-83-01 co-treated with PTC-209] results in increased expression of TNNT2 mRNA (PMID 31023824)
- [IGF1 protein co-treated with MM-589 co-treated with A-83-01 co-treated with PTC-209] results in increased expression of TNNT2 protein (PMID 31023824)
- [IGF1 protein co-treated with MM-589 co-treated with A-83-01 co-treated with PTC-209] results in increased expression of TRDN mRNA (PMID 31023824)
- [IGF1 protein co-treated with MM-589 co-treated with A-83-01 co-treated with PTC-209] results in increased expression of USP2 mRNA (PMID 31023824)
- [IGF1 protein co-treated with MM-589 co-treated with A-83-01 co-treated with PTC-209] results in increased expression of WNK4 mRNA (PMID 31023824)
- [IGF1 protein co-treated with MM-589 co-treated with A-83-01] results in increased expression of MYH6 mRNA (PMID 31023824)
- [IGF1 protein co-treated with MM-589 co-treated with A-83-01] results in increased expression of RYR2 mRNA (PMID 31023824)
- [IGF1 protein co-treated with MM-589 co-treated with A-83-01] results in increased expression of TNNT2 mRNA (PMID 31023824)
- [IGF1 protein co-treated with MM-589 co-treated with PTC-209] results in increased expression of MYH6 mRNA (PMID 31023824)
- [IGF1 protein co-treated with MM-589 co-treated with PTC-209] results in increased expression of RYR2 mRNA (PMID 31023824)
- [IGF1 protein co-treated with MM-589 co-treated with PTC-209] results in increased expression of TNNT2 mRNA (PMID 31023824)
- [PTC-209 co-treated with A-83-01 co-treated with MM-589] results in increased expression of MYH6 mRNA (PMID 31023824)
- [PTC-209 co-treated with A-83-01 co-treated with MM-589] results in increased expression of RYR2 mRNA (PMID 31023824)
- [PTC-209 co-treated with A-83-01 co-treated with MM-589] results in increased expression of TNNT2 mRNA (PMID 31023824)

Effects on cell and tissue processes:
- [IGF1 protein co-treated with MM-589 co-treated with A-83-01 co-treated with PTC-209] inhibits the reaction [[CCL3 protein co-treated with CCL6 protein co-treated with CCL17 protein] results in increased negative regulation of cardiac muscle cell differentiation], in Heart, Fibroblasts, Cells, Cultured (PMID 31023824)
- [IGF1 protein co-treated with MM-589 co-treated with A-83-01 co-treated with PTC-209] results in increased positive regulation of calcium-mediated signaling, in Heart, Fibroblasts, Cells, Cultured (PMID 31023824)
- [IGF1 protein co-treated with MM-589 co-treated with A-83-01 co-treated with PTC-209] results in increased positive regulation of cardiac muscle cell contraction, in Heart, Fibroblasts, Cells, Cultured (PMID 31023824)
- [IGF1 protein co-treated with MM-589 co-treated with A-83-01 co-treated with PTC-209] results in increased positive regulation of cardiac muscle cell differentiation, in Embryo, Mammalian, Fibroblasts, Cells, Cultured (PMID 31023824)
- [IGF1 protein co-treated with MM-589 co-treated with A-83-01 co-treated with PTC-209] results in increased positive regulation of cardiac muscle cell differentiation, in Heart, Fibroblasts, Cells, Cultured (PMID 31023824)
- [IGF1 protein co-treated with MM-589 co-treated with A-83-01] results in increased positive regulation of cardiac muscle cell differentiation, in Embryo, Mammalian, Fibroblasts, Cells, Cultured (PMID 31023824)
- [IGF1 protein co-treated with MM-589 co-treated with PTC-209] results in increased positive regulation of cardiac muscle cell differentiation, in Embryo, Mammalian, Fibroblasts, Cells, Cultured (PMID 31023824)
- [MM-589 co-treated with A-83-01 co-treated with PTC-209] results in increased positive regulation of cardiac muscle cell differentiation, in Embryo, Mammalian, Fibroblasts, Cells, Cultured (PMID 31023824)
- MM-589 results in increased positive regulation of cardiac muscle cell differentiation, in Embryo, Mammalian, Fibroblasts, Cells, Cultured (PMID 31023824)
- [IGF1 protein co-treated with MM-589 co-treated with A-83-01 co-treated with PTC-209] results in increased positive regulation of sarcomere organization, in Embryo, Mammalian, Fibroblasts, Cells, Cultured (PMID 31023824)
